4,6-alpha-glucanotransferase (linear substrates/linear products)
KEGG ortholog K27184
Symbol: gtfC
EC: 2.4.1.394

Functional classification:
KEGG Orthology (KO) > Not Included in Pathway or Brite > Unclassified: metabolism > Enzymes with EC numbers
Enzymes > 2. Transferases > 2.4  Glycosyltransferases > 2.4.1  Hexosyltransferases > 2.4.1.394  4,6-alpha-glucanotransferase (linear substrates/linear products)

Cross-references:
COG: COG0366 COG5492
CAZy: GH70

References:
Gangoiti J et al. The Exiguobacterium sibiricum 255-15 GtfC Enzyme Represents a Novel Glycoside Hydrolase 70 Subfamily of 4,6-alpha-Glucanotransferase Enzymes. Appl Environ Microbiol 82:756-66 (2016) doi:10.1128/AEM.03420-15
Te Poele EM et al. GtfC Enzyme of Geobacillus sp. 12AMOR1 Represents a Novel Thermostable Type of GH70 4,6-alpha-Glucanotransferase That Synthesizes a Linear Alternating (alpha1 --> 6)/(alpha1 --> 4) alpha-Glucan and Delays Bread Staling. J Agric Food Chem 69:9859-9868 (2021) doi:10.1021/acs.jafc.1c03475
